YNCG0009C (SGD:S000006771)
GO-CAM causal activity model. Organism: Saccharomyces cerevisiae S288C.

Annotated activities:
- YNCG0009C acts in translational elongation [curator inference: PMID 9023104]
- YNCG0009C has triplet codon-amino acid adaptor activity [match to sequence model: PMID 9023104]
Other statements:
- YNCG0009C (located in cytosol) [curator inference: PMID 9023104]